Dikicioglu2018 - Genome-scale metabolic model of Saccharomyces cerevisiae including comprehensive iron metabolism network (BioModels MODEL1709260000): Reactions with no subsystem (part 14 of 15)
Organism: Saccharomyces cerevisiae S288C
1799 reactions and 382 genes.

1470. diacylglycerol acyltransferase (1-18:1, 2-16:1, 3-18:0), lipid particle (r_2422)
   diglyceride (1-18:1, 2-16:1) + stearoyl-CoA -> coenzyme A + triglyceride (1-18:1, 2-16:1, 3-18:0)  (lipid particle)
   Genes: DGA1 [YOR245C]
   Evidence: PMID 22345606

1471. TAG lipase (1-18:1, 2-16:1, 3-18:0), lipid particle (r_3278)
   triglyceride (1-18:1, 2-16:1, 3-18:0) + H2O -> diglyceride (1-18:1, 2-16:1) + stearate + H+  (lipid particle)
   Genes: LDH1 [YBR204C] or TGL4 [YKR089C] or TGL3 [YMR313C] or TGL5 [YOR081C]
   Evidence: PMID 22345606

1472. DAG lipase (1-18:1, 2-16:1), lipid particle (r_3299)
   diglyceride (1-18:1, 2-16:1) + H2O -> 1-monoglyceride (18:1) + palmitoleate + H+  (lipid particle)
   Genes: TGL3 [YMR313C]
   Evidence: PMID 22345606

1473. MAG lipase (1-18:1), lipid particle (r_3311)
   1-monoglyceride (18:1) + H2O -> glycerol + oleate + H+  (lipid particle)
   Genes: YJU3 [YKL094W]
   Evidence: PMID 22345606

1474. diacylglycerol acyltransferase (1-18:1, 2-18:1, 3-18:1), lipid particle (r_2431)
   diglyceride (1-18:1, 2-18:1) + oleoyl-CoA -> coenzyme A + triglyceride (1-18:1, 2-18:1, 3-18:1)  (lipid particle)
   Genes: DGA1 [YOR245C]
   Evidence: PMID 22345606

1475. TAG lipase (1-18:1, 2-18:1, 3-18:1), lipid particle (r_3295)
   triglyceride (1-18:1, 2-18:1, 3-18:1) + H2O -> diglyceride (1-18:1, 2-18:1) + oleate + H+  (lipid particle)
   Genes: LDH1 [YBR204C] or TGL4 [YKR089C] or TGL3 [YMR313C] or TGL5 [YOR081C]
   Evidence: PMID 22345606

1476. diacylglycerol acyltransferase (1-18:1, 2-18:1, 3-16:0), lipid particle (r_2407)
   diglyceride (1-18:1, 2-18:1) + palmitoyl-CoA -> coenzyme A + triglyceride (1-18:1, 2-18:1, 3-16:0)  (lipid particle)
   Genes: DGA1 [YOR245C]
   Evidence: PMID 22345606

1477. TAG lipase (1-18:1, 2-18:1, 3-16:0), lipid particle (r_3292)
   triglyceride (1-18:1, 2-18:1, 3-16:0) + H2O -> diglyceride (1-18:1, 2-18:1) + palmitate + H+  (lipid particle)
   Genes: LDH1 [YBR204C] or TGL4 [YKR089C] or TGL3 [YMR313C] or TGL5 [YOR081C]
   Evidence: PMID 22345606

1478. diacylglycerol acyltransferase (1-18:1, 2-18:1, 3-16:1), lipid particle (r_2415)
   diglyceride (1-18:1, 2-18:1) + palmitoleoyl-CoA -> coenzyme A + triglyceride (1-18:1, 2-18:1, 3-16:1)  (lipid particle)
   Genes: DGA1 [YOR245C]
   Evidence: PMID 22345606

1479. TAG lipase (1-18:1, 2-18:1, 3-16:1), lipid particle (r_3293)
   triglyceride (1-18:1, 2-18:1, 3-16:1) + H2O -> diglyceride (1-18:1, 2-18:1) + palmitoleate + H+  (lipid particle)
   Genes: LDH1 [YBR204C] or TGL4 [YKR089C] or TGL3 [YMR313C] or TGL5 [YOR081C]
   Evidence: PMID 22345606

1480. diacylglycerol acyltransferase (1-18:1, 2-18:1, 3-18:0), lipid particle (r_2423)
   diglyceride (1-18:1, 2-18:1) + stearoyl-CoA -> coenzyme A + triglyceride (1-18:1, 2-18:1, 3-18:0)  (lipid particle)
   Genes: DGA1 [YOR245C]
   Evidence: PMID 22345606

1481. TAG lipase (1-18:1, 2-18:1, 3-18:0), lipid particle (r_3294)
   triglyceride (1-18:1, 2-18:1, 3-18:0) + H2O -> diglyceride (1-18:1, 2-18:1) + stearate + H+  (lipid particle)
   Genes: LDH1 [YBR204C] or TGL4 [YKR089C] or TGL3 [YMR313C] or TGL5 [YOR081C]
   Evidence: PMID 22345606

1482. DAG lipase (1-18:1, 2-18:1), lipid particle (r_3303)
   diglyceride (1-18:1, 2-18:1) + H2O -> 1-monoglyceride (18:1) + oleate + H+  (lipid particle)
   Genes: TGL3 [YMR313C]
   Evidence: PMID 22345606

1483. lysoPE (1-16:0) oleoyl-CoA acyltransferase, lipid particle (r_3312)
   1-acylglycerophosphoethanolamine (16:0) + oleoyl-CoA -> phosphatidylethanolamine (1-16:0, 2-18:1) + coenzyme A  (lipid particle)
   Genes: TGL3 [YMR313C]
   Evidence: PMID 20016004

1484. PE phospholipase A2 (1-16:0, 2-18:1), lipid particle (r_3328)
   phosphatidylethanolamine (1-16:0, 2-18:1) + H2O -> 1-acylglycerophosphoethanolamine (16:0) + oleate + H+  (lipid particle)
   Genes: TGL4 [YKR089C]
   Evidence: PMID 22345606

1485. lysoPE (1-16:1) oleoyl-CoA acyltransferase, lipid particle (r_3313)
   1-acylglycerophosphoethanolamine (16:1) + oleoyl-CoA -> phosphatidylethanolamine (1-16:1, 2-18:1) + coenzyme A  (lipid particle)
   Genes: TGL3 [YMR313C]
   Evidence: PMID 20016004

1486. PE phospholipase A2 (1-16:1, 2-18:1), lipid particle (r_3329)
   phosphatidylethanolamine (1-16:1, 2-18:1) + H2O -> 1-acylglycerophosphoethanolamine (16:1) + oleate + H+  (lipid particle)
   Genes: TGL4 [YKR089C]
   Evidence: PMID 22345606

1487. lysoPE (1-18:0) oleoyl-CoA acyltransferase, lipid particle (r_3314)
   1-acylglycerophosphoethanolamine (18:0) + oleoyl-CoA -> phosphatidylethanolamine (1-18:0, 2-18:1) + coenzyme A  (lipid particle)
   Genes: TGL3 [YMR313C]
   Evidence: PMID 20016004

1488. PE phospholipase A2 (1-18:0, 2-18:1), lipid particle (r_3330)
   phosphatidylethanolamine (1-18:0, 2-18:1) + H2O -> 1-acylglycerophosphoethanolamine (18:0) + oleate + H+  (lipid particle)
   Genes: TGL4 [YKR089C]
   Evidence: PMID 22345606

1489. lysoPE (1-18:1) oleoyl-CoA acyltransferase, lipid particle (r_3315)
   1-acylglycerophosphoethanolamine (18:1) + oleoyl-CoA -> phosphatidylethanolamine (1-18:1, 2-18:1) + coenzyme A  (lipid particle)
   Genes: TGL3 [YMR313C]
   Evidence: PMID 20016004

1490. PE phospholipase A2 (1-18:1, 2-18:1), lipid particle (r_3331)
   phosphatidylethanolamine (1-18:1, 2-18:1) + H2O -> 1-acylglycerophosphoethanolamine (18:1) + oleate + H+  (lipid particle)
   Genes: TGL4 [YKR089C]
   Evidence: PMID 22345606

1491. DAG lipase (1-16:0, 2-16:1), lipid particle (r_3296)
   diglyceride (1-16:0, 2-16:1) + H2O -> 1-monoglyceride (16:0) + palmitoleate + H+  (lipid particle)
   Genes: TGL3 [YMR313C]
   Evidence: PMID 22345606

1492. ergosteryl ester hydrolase (18:1), lipid particle (r_3253)
   ergosteryl oleate + H2O -> ergosterol + oleate + H+  (lipid particle)
   Genes: TGL1 [YKL140W] or YEH1 [YLL012W]
   Evidence: PMID 16835446, 14640980

1493. episteryl ester hydrolase (16:1), lipid particle (r_3254)
   episteryl palmitoleate + H2O -> episterol + palmitoleate + H+  (lipid particle)
   Genes: YEH1 [YLL012W]
   Evidence: PMID 16835446

1494. episteryl ester hydrolase (18:1), lipid particle (r_3255)
   episteryl oleate + H2O -> episterol + oleate + H+  (lipid particle)
   Genes: YEH1 [YLL012W]
   Evidence: PMID 16835446

1495. fecosteryl ester hydrolase (16:1), lipid particle (r_3256)
   fecosteryl palmitoleate + H2O -> fecosterol + palmitoleate + H+  (lipid particle)
   Genes: YEH1 [YLL012W]
   Evidence: PMID 16835446

1496. fecosteryl ester hydrolase (18:1), lipid particle (r_3257)
   fecosteryl oleate + H2O -> fecosterol + oleate + H+  (lipid particle)
   Genes: YEH1 [YLL012W]
   Evidence: PMID 16835446

1497. lanosteryl ester hydrolase (16:1), lipid particle (r_3258)
   lanosteryl palmitoleate + H2O -> lanosterol + palmitoleate + H+  (lipid particle)
   Genes: YEH1 [YLL012W]
   Evidence: PMID 16835446

1498. lanosteryl ester hydrolase (18:1), lipid particle (r_3259)
   lanosteryl oleate + H2O -> lanosterol + oleate + H+  (lipid particle)
   Genes: YEH1 [YLL012W]
   Evidence: PMID 16835446

1499. zymosteryl ester hydrolase (16:1), lipid particle (r_3260)
   zymosteryl palmitoleate + H2O -> zymosterol + palmitoleate + H+  (lipid particle)
   Genes: YEH1 [YLL012W]
   Evidence: PMID 16835446

1500. zymosteryl ester hydrolase (18:1), lipid particle (r_3261)
   zymosteryl oleate + H2O -> zymosterol + oleate + H+  (lipid particle)
   Genes: YEH1 [YLL012W]
   Evidence: PMID 16835446

1501. zymosteryl ester hydrolase (16:1), cell envelope (r_3262)
   zymosteryl palmitoleate + H2O -> zymosterol + palmitoleate + H+  (cell envelope)
   Genes: YEH2 [YLR020C]
   Evidence: PMID 15632184

1502. zymosteryl ester hydrolase (18:1), cell envelope (r_3263)
   zymosteryl oleate + H2O -> zymosterol + oleate + H+  (cell envelope)
   Genes: YEH2 [YLR020C]
   Evidence: PMID 15632184

1503. DAG lipase (1-16:0, 2-18:1), mitochondrion (r_3304)
   diglyceride (1-16:0, 2-18:1) + H2O -> 1-monoglyceride (16:0) + oleate + H+  (mitochondrion)
   Genes: TGL2 [YDR058C]
   Evidence: PMID 22345606

1504. DAG lipase (1-16:1, 2-18:1), mitochondrion (r_3305)
   diglyceride (1-16:1, 2-18:1) + H2O -> 1-monoglyceride (16:1) + oleate + H+  (mitochondrion)
   Genes: TGL2 [YDR058C]
   Evidence: PMID 22345606

1505. DAG lipase (1-18:0, 2-18:1), mitochondrion (r_3306)
   diglyceride (1-18:0, 2-18:1) + H2O -> 1-monoglyceride (18:0) + oleate + H+  (mitochondrion)
   Genes: TGL2 [YDR058C]
   Evidence: PMID 22345606

1506. DAG lipase (1-18:1, 2-18:1), mitochondrion (r_3307)
   diglyceride (1-18:1, 2-18:1) + H2O -> 1-monoglyceride (18:1) + oleate + H+  (mitochondrion)
   Genes: TGL2 [YDR058C]
   Evidence: PMID 22345606

1507. PC phospholipase A2 (1-16:0, 2-16:1), lipid particle (r_3316)
   phosphatidylcholine (1-16:0, 2-16:1) + H2O -> 1-acylglycerophosphocholine (16:0) + palmitoleate + H+  (lipid particle)
   Genes: TGL4 [YKR089C]
   Evidence: PMID 22345606

1508. PC phospholipase A2 (1-16:1, 2-16:1), lipid particle (r_3317)
   phosphatidylcholine (1-16:1, 2-16:1) + H2O -> 1-acylglycerophosphocholine (16:1) + palmitoleate + H+  (lipid particle)
   Genes: TGL4 [YKR089C]
   Evidence: PMID 22345606

1509. PC phospholipase A2 (1-18:0, 2-16:1), lipid particle (r_3318)
   phosphatidylcholine (1-18:0, 2-16:1) + H2O -> 1-acylglycerophosphocholine (18:0) + palmitoleate + H+  (lipid particle)
   Genes: TGL4 [YKR089C]
   Evidence: PMID 22345606

1510. PC phospholipase A2 (1-18:1, 2-16:1), lipid particle (r_3319)
   phosphatidylcholine (1-18:1, 2-16:1) + H2O -> 1-acylglycerophosphocholine (18:1) + palmitoleate + H+  (lipid particle)
   Genes: TGL4 [YKR089C]
   Evidence: PMID 22345606

1511. PC phospholipase A2 (1-16:0, 2-18:1), lipid particle (r_3320)
   phosphatidylcholine (1-16:0, 2-18:1) + H2O -> 1-acylglycerophosphocholine (16:0) + oleate + H+  (lipid particle)
   Genes: TGL4 [YKR089C]
   Evidence: PMID 22345606

1512. PC phospholipase A2 (1-16:1, 2-18:1), lipid particle (r_3321)
   phosphatidylcholine (1-16:1, 2-18:1) + H2O -> 1-acylglycerophosphocholine (16:1) + oleate + H+  (lipid particle)
   Genes: TGL4 [YKR089C]
   Evidence: PMID 22345606

1513. PC phospholipase A2 (1-18:0, 2-18:1), lipid particle (r_3322)
   phosphatidylcholine (1-18:0, 2-18:1) + H2O -> 1-acylglycerophosphocholine (18:0) + oleate + H+  (lipid particle)
   Genes: TGL4 [YKR089C]
   Evidence: PMID 22345606

1514. PC phospholipase A2 (1-18:1, 2-18:1), lipid particle (r_3323)
   phosphatidylcholine (1-18:1, 2-18:1) + H2O -> 1-acylglycerophosphocholine (18:1) + oleate + H+  (lipid particle)
   Genes: TGL4 [YKR089C]
   Evidence: PMID 22345606

1515. PE phospholipase A2 (1-16:0, 2-16:1), lipid particle (r_3324)
   phosphatidylethanolamine (1-16:0, 2-16:1) + H2O -> 1-acylglycerophosphoethanolamine (16:0) + palmitoleate + H+  (lipid particle)
   Genes: TGL4 [YKR089C]
   Evidence: PMID 22345606

1516. PE phospholipase A2 (1-16:1, 2-16:1), lipid particle (r_3325)
   phosphatidylethanolamine (1-16:1, 2-16:1) + H2O -> 1-acylglycerophosphoethanolamine (16:1) + palmitoleate + H+  (lipid particle)
   Genes: TGL4 [YKR089C]
   Evidence: PMID 22345606

1517. PE phospholipase A2 (1-18:0, 2-16:1), lipid particle (r_3326)
   phosphatidylethanolamine (1-18:0, 2-16:1) + H2O -> 1-acylglycerophosphoethanolamine (18:0) + palmitoleate + H+  (lipid particle)
   Genes: TGL4 [YKR089C]
   Evidence: PMID 22345606

1518. PE phospholipase A2 (1-18:1, 2-16:1), lipid particle (r_3327)
   phosphatidylethanolamine (1-18:1, 2-16:1) + H2O -> 1-acylglycerophosphoethanolamine (18:1) + palmitoleate + H+  (lipid particle)
   Genes: TGL4 [YKR089C]
   Evidence: PMID 22345606

1519. raffinose invertase (r_4042)
   raffinose -> D-fructose + melibiose  (extracellular)
   Genes: HIS6 [YIL020C]
   Evidence: PMID 4967422

1520. ferric and cupric reductase (r_1285)
   copperII + NADPH + H+ -> copperI + NADP  (cell envelope)
   Genes: FRE2 [YKL220C]

1521. heme oxidase (r_1309)
   ferroheme b + 3 oxygen + 3 NADPH + 3 H+ -> 3 NADP(+) + 3 H2O + biliverdin + carbon monoxide + ironII  (endoplasmic reticulum)
   Genes: HMX1 [YLR205C]
   Evidence: PMID 17144670

1522. xenosiderophore-FeIII binding (r_1316)
   coprogen + ironIII -> coprogenFeIII  (extracellular)
   Evidence: PMID 17804665

1523. xenosiderophore-FeIII binding (r_1317)
   ferrichrome + ironIII -> ferrichromeFeIII  (extracellular)
   Evidence: PMID 17804665

1524. xenosiderophore-FeIII binding (r_1318)
   TAFC + ironIII -> TAFCFeIII  (extracellular)
   Evidence: PMID 17804665

1525. xenosiderophore-FeIII binding (r_1319)
   enterobactin + ironIII -> enterobactinFeIII  (extracellular)
   Evidence: PMID 17804665

1526. xenosiderophore-FeIII binding (r_1320)
   ferrioxamineB + ironIII -> ferrioxamineBFeII  (extracellular)
   Evidence: PMID 17804665

1527. FeIII dissociation from xenosiderophore (r_1322)
   coprogenFeIII -> coprogen + ironIII  (cytoplasm)
   Evidence: PMID 18680426

1528. C-4 methyl sterol oxidase (r_0238)
   4alpha-methylzymosterol + H+ + NADPH + oxygen + 2e-14 ironIII -> H2O + NADP(+) + zymosterol intermediate 1a + 2e-14 ironIII  (cytoplasm)
   Genes: ERG25 [YGR060W]

1529. C-4 methyl sterol oxidase (r_0239)
   H+ + NADPH + oxygen + zymosterol intermediate 1a + 2e-14 ironIII -> 2 H2O + NADP(+) + zymosterol intermediate 1b + 2e-14 ironIII  (cytoplasm)
   Genes: ERG25 [YGR060W]

1530. C-4 methyl sterol oxidase (r_0240)
   H+ + NADPH + oxygen + zymosterol intermediate 1b + 2e-14 ironIII -> H2O + NADP(+) + zymosterol intermediate 1c + 2e-14 ironIII  (cytoplasm)
   Genes: ERG25 [YGR060W]
   Evidence: PMID 22194828

1531. C-5 sterol desaturase (r_0242)
   episterol + H+ + NADPH + oxygen + 2e-14 ironIII -> ergosta-5,7,24(28)-trien-3beta-ol + 2 H2O + NADP(+) + 2e-14 ironIII  (cytoplasm)
   Genes: ERG3 [YLR056W]

1532. C-22 sterol desaturase (NADP) (r_0233)
   ergosta-5,7,24(28)-trien-3beta-ol + H+ + NADPH + oxygen + 1e-14 heme a -> ergosta-5,7,22,24(28)-tetraen-3beta-ol + 2 H2O + NADP(+) + 1e-14 heme a  (cytoplasm)
   Genes: ERG5 [YMR015C]

1533. catalase (r_0255)
   2 hydrogen peroxide + 1e-14 heme a -> 2 H2O + oxygen + 1e-14 heme a  (cytoplasm)
   Genes: CTT1 [YGR088W]
   Evidence: PMID 3536508

1534. N-formyltyrosine oxidase (r_0763)
   H+ + 2 N-formyl-L-tyrosine + NADPH + 1e-14 heme a -> N,N'-diformyldityrosine + NADP(+) + 1e-14 heme a  (cytoplasm)
   Genes: DIT2 [YDR402C] and DIT1 [YDR403W]
   Evidence: PMID 8706696

1535. FeIII dissociation from xenosiderophore (r_1324)
   ferrichromeFeIII -> ferrichrome + ironIII  (cytoplasm)
   Evidence: PMID 18680426

1536. FeIII dissociation from xenosiderophore (r_1326)
   TAFCFeIII -> TAFC + ironIII  (cytoplasm)
   Evidence: PMID 18680426

1537. FeIII dissociation from xenosiderophore (r_1329)
   enterobactinFeIII -> enterobactin + ironIII  (cytoplasm)
   Evidence: PMID 18680426

1538. FeIII dissociation from xenosiderophore (r_1331)
   ferrioxamineBFeII -> ferrioxamineB + ironIII  (cytoplasm)
   Evidence: PMID 18680426

1539. isa IPC (r_1449)
   inositol-P-ceramide B' (C24) -> 0.96 inositol-P-ceramide  (Golgi)

1540. isa complex sphingolipid (r_1357)
   inositol-P-ceramide -> 0.806452 complex sphingolipid  (Golgi)

1541. isa IPC (r_1450)
   inositol-P-ceramide B' (C26) -> inositol-P-ceramide  (Golgi)

1542. isa IPC (r_1451)
   inositol-P-ceramide C (C24) -> 0.96 inositol-P-ceramide  (Golgi)

1543. isa IPC (r_1452)
   inositol-P-ceramide C (C26) -> inositol-P-ceramide  (Golgi)

1544. isa IPC (r_1453)
   inositol-P-ceramide A (C24) -> 0.96 inositol-P-ceramide  (Golgi)

1545. isa IPC (r_1454)
   inositol-P-ceramide A (C26) -> inositol-P-ceramide  (Golgi)

1546. isa IPC (r_1455)
   inositol-P-ceramide B (C24) -> 0.96 inositol-P-ceramide  (Golgi)

1547. isa IPC (r_1456)
   inositol-P-ceramide B (C26) -> inositol-P-ceramide  (Golgi)

1548. isa IPC (r_1457)
   inositol-P-ceramide D (C24) -> 0.96 inositol-P-ceramide  (Golgi)

1549. isa IPC (r_1458)
   inositol-P-ceramide D (C26) -> inositol-P-ceramide  (Golgi)

1550. isa IPC (r_1459)
   inositol-P-ceramide B' (C24) -> 0.96 inositol-P-ceramide  (endoplasmic reticulum)

1551. isa IPC (r_1460)
   inositol-P-ceramide B' (C26) -> inositol-P-ceramide  (endoplasmic reticulum)

1552. isa IPC (r_1461)
   inositol-P-ceramide C (C24) -> 0.96 inositol-P-ceramide  (endoplasmic reticulum)

1553. isa IPC (r_1462)
   inositol-P-ceramide C (C26) -> inositol-P-ceramide  (endoplasmic reticulum)

1554. isa IPC (r_1463)
   inositol-P-ceramide A (C24) -> 0.96 inositol-P-ceramide  (endoplasmic reticulum)

1555. isa IPC (r_1464)
   inositol-P-ceramide A (C26) -> inositol-P-ceramide  (endoplasmic reticulum)

1556. isa IPC (r_1465)
   inositol-P-ceramide B (C24) -> 0.96 inositol-P-ceramide  (endoplasmic reticulum)

1557. isa IPC (r_1466)
   inositol-P-ceramide B (C26) -> inositol-P-ceramide  (endoplasmic reticulum)

1558. isa IPC (r_1467)
   inositol-P-ceramide D (C24) -> 0.96 inositol-P-ceramide  (endoplasmic reticulum)

1559. isa IPC (r_1468)
   inositol-P-ceramide D (C26) -> inositol-P-ceramide  (endoplasmic reticulum)

1560. isa IPC (r_1469)
   inositol-P-ceramide B' (C24) -> 0.96 inositol-P-ceramide  (mitochondrion)

1561. isa complex sphingolipid (r_1360)
   inositol-P-ceramide -> 0.806452 complex sphingolipid  (mitochondrion)

1562. isa IPC (r_1470)
   inositol-P-ceramide B' (C26) -> inositol-P-ceramide  (mitochondrion)

1563. isa IPC (r_1471)
   inositol-P-ceramide C (C24) -> 0.96 inositol-P-ceramide  (mitochondrion)

1564. isa IPC (r_1472)
   inositol-P-ceramide C (C26) -> inositol-P-ceramide  (mitochondrion)

1565. isa IPC (r_1473)
   inositol-P-ceramide A (C24) -> 0.96 inositol-P-ceramide  (mitochondrion)

1566. isa IPC (r_1474)
   inositol-P-ceramide A (C26) -> inositol-P-ceramide  (mitochondrion)

1567. isa IPC (r_1475)
   inositol-P-ceramide B (C24) -> 0.96 inositol-P-ceramide  (mitochondrion)

1568. isa IPC (r_1476)
   inositol-P-ceramide B (C26) -> inositol-P-ceramide  (mitochondrion)

1569. isa IPC (r_1477)
   inositol-P-ceramide D (C24) -> 0.96 inositol-P-ceramide  (mitochondrion)

1570. isa IPC (r_1478)
   inositol-P-ceramide D (C26) -> inositol-P-ceramide  (mitochondrion)

1571. isa M(IP)2C (r_1479)
   inositol phosphomannosylinositol phosphoceramide A (C24) -> 0.967742 inositol phosphomannosylinositol phosphoceramide  (Golgi)

1572. isa complex sphingolipid (r_1359)
   inositol phosphomannosylinositol phosphoceramide -> complex sphingolipid  (Golgi)

1573. isa M(IP)2C (r_1480)
   inositol phosphomannosylinositol phosphoceramide A (C26) -> inositol phosphomannosylinositol phosphoceramide  (Golgi)

1574. isa M(IP)2C (r_1481)
   inositol phosphomannosylinositol phosphoceramide B' (C24) -> 0.967742 inositol phosphomannosylinositol phosphoceramide  (Golgi)

1575. isa M(IP)2C (r_1482)
   inositol phosphomannosylinositol phosphoceramide B' (C26) -> inositol phosphomannosylinositol phosphoceramide  (Golgi)

1576. isa M(IP)2C (r_1483)
   inositol phosphomannosylinositol phosphoceramide B (C24) -> 0.967742 inositol phosphomannosylinositol phosphoceramide  (Golgi)

1577. isa M(IP)2C (r_1484)
   inositol phosphomannosylinositol phosphoceramide B (C26) -> inositol phosphomannosylinositol phosphoceramide  (Golgi)

1578. isa M(IP)2C (r_1485)
   inositol phosphomannosylinositol phosphoceramide C (C24) -> 0.967742 inositol phosphomannosylinositol phosphoceramide  (Golgi)

1579. isa M(IP)2C (r_1486)
   inositol phosphomannosylinositol phosphoceramide C (C26) -> inositol phosphomannosylinositol phosphoceramide  (Golgi)

1580. isa M(IP)2C (r_1487)
   inositol phosphomannosylinositol phosphoceramide D (C24) -> 0.967742 inositol phosphomannosylinositol phosphoceramide  (Golgi)

1581. isa M(IP)2C (r_1488)
   inositol phosphomannosylinositol phosphoceramide D (C26) -> inositol phosphomannosylinositol phosphoceramide  (Golgi)

1582. isa M(IP)2C (r_1489)
   inositol phosphomannosylinositol phosphoceramide A (C24) -> 0.967742 inositol phosphomannosylinositol phosphoceramide  (endoplasmic reticulum)

1583. isa M(IP)2C (r_1490)
   inositol phosphomannosylinositol phosphoceramide A (C26) -> inositol phosphomannosylinositol phosphoceramide  (endoplasmic reticulum)

1584. isa M(IP)2C (r_1491)
   inositol phosphomannosylinositol phosphoceramide B' (C24) -> 0.967742 inositol phosphomannosylinositol phosphoceramide  (endoplasmic reticulum)

1585. isa M(IP)2C (r_1492)
   inositol phosphomannosylinositol phosphoceramide B' (C26) -> inositol phosphomannosylinositol phosphoceramide  (endoplasmic reticulum)

1586. isa M(IP)2C (r_1493)
   inositol phosphomannosylinositol phosphoceramide B (C24) -> 0.967742 inositol phosphomannosylinositol phosphoceramide  (endoplasmic reticulum)

1587. isa M(IP)2C (r_1494)
   inositol phosphomannosylinositol phosphoceramide B (C26) -> inositol phosphomannosylinositol phosphoceramide  (endoplasmic reticulum)

1588. isa M(IP)2C (r_1495)
   inositol phosphomannosylinositol phosphoceramide C (C24) -> 0.967742 inositol phosphomannosylinositol phosphoceramide  (endoplasmic reticulum)

1589. isa M(IP)2C (r_1496)
   inositol phosphomannosylinositol phosphoceramide C (C26) -> inositol phosphomannosylinositol phosphoceramide  (endoplasmic reticulum)

1590. isa M(IP)2C (r_1497)
   inositol phosphomannosylinositol phosphoceramide D (C24) -> 0.967742 inositol phosphomannosylinositol phosphoceramide  (endoplasmic reticulum)

1591. isa M(IP)2C (r_1498)
   inositol phosphomannosylinositol phosphoceramide D (C26) -> inositol phosphomannosylinositol phosphoceramide  (endoplasmic reticulum)

1592. isa M(IP)2C (r_1499)
   inositol phosphomannosylinositol phosphoceramide A (C24) -> 0.967742 inositol phosphomannosylinositol phosphoceramide  (mitochondrion)

1593. isa complex sphingolipid (r_1362)
   inositol phosphomannosylinositol phosphoceramide -> complex sphingolipid  (mitochondrion)

1594. isa M(IP)2C (r_1500)
   inositol phosphomannosylinositol phosphoceramide A (C26) -> inositol phosphomannosylinositol phosphoceramide  (mitochondrion)

1595. isa M(IP)2C (r_1501)
   inositol phosphomannosylinositol phosphoceramide B' (C24) -> 0.967742 inositol phosphomannosylinositol phosphoceramide  (mitochondrion)

1596. isa M(IP)2C (r_1502)
   inositol phosphomannosylinositol phosphoceramide B' (C26) -> inositol phosphomannosylinositol phosphoceramide  (mitochondrion)

1597. isa M(IP)2C (r_1503)
   inositol phosphomannosylinositol phosphoceramide B (C24) -> 0.967742 inositol phosphomannosylinositol phosphoceramide  (mitochondrion)

1598. isa M(IP)2C (r_1504)
   inositol phosphomannosylinositol phosphoceramide B (C26) -> inositol phosphomannosylinositol phosphoceramide  (mitochondrion)

1599. isa M(IP)2C (r_1505)
   inositol phosphomannosylinositol phosphoceramide C (C24) -> 0.967742 inositol phosphomannosylinositol phosphoceramide  (mitochondrion)

1600. isa M(IP)2C (r_1506)
   inositol phosphomannosylinositol phosphoceramide C (C26) -> inositol phosphomannosylinositol phosphoceramide  (mitochondrion)

1601. isa M(IP)2C (r_1507)
   inositol phosphomannosylinositol phosphoceramide D (C24) -> 0.967742 inositol phosphomannosylinositol phosphoceramide  (mitochondrion)

1602. isa M(IP)2C (r_1508)
   inositol phosphomannosylinositol phosphoceramide D (C26) -> inositol phosphomannosylinositol phosphoceramide  (mitochondrion)

1603. isa MIPC (r_1519)
   mannosylinositol phosphorylceramide B' (C24) -> 0.964286 mannosylinositol phosphorylceramide  (endoplasmic reticulum)

1604. isa MIPC (r_1520)
   mannosylinositol phosphorylceramide B' (C26) -> mannosylinositol phosphorylceramide  (endoplasmic reticulum)

1605. isa MIPC (r_1521)
   mannosylinositol phosphorylceramide C (C24) -> 0.964286 mannosylinositol phosphorylceramide  (endoplasmic reticulum)

1606. isa MIPC (r_1522)
   mannosylinositol phosphorylceramide C (C26) -> mannosylinositol phosphorylceramide  (endoplasmic reticulum)

1607. isa MIPC (r_1523)
   mannosylinositol phosphorylceramide A (C24) -> 0.964286 mannosylinositol phosphorylceramide  (endoplasmic reticulum)

1608. isa MIPC (r_1524)
   mannosylinositol phosphorylceramide A (C26) -> mannosylinositol phosphorylceramide  (endoplasmic reticulum)

1609. isa MIPC (r_1525)
   mannosylinositol phosphorylceramide B (C24) -> 0.964286 mannosylinositol phosphorylceramide  (endoplasmic reticulum)

1610. isa MIPC (r_1526)
   mannosylinositol phosphorylceramide B (C26) -> mannosylinositol phosphorylceramide  (endoplasmic reticulum)

1611. isa MIPC (r_1527)
   mannosylinositol phosphorylceramide D (C24) -> 0.964286 mannosylinositol phosphorylceramide  (endoplasmic reticulum)

1612. isa MIPC (r_1528)
   mannosylinositol phosphorylceramide D (C26) -> mannosylinositol phosphorylceramide  (endoplasmic reticulum)

1613. isa MIPC (r_1529)
   mannosylinositol phosphorylceramide B' (C24) -> 0.964286 mannosylinositol phosphorylceramide  (mitochondrion)

1614. isa complex sphingolipid (r_1361)
   mannosylinositol phosphorylceramide -> 0.903226 complex sphingolipid  (mitochondrion)

1615. isa MIPC (r_1530)
   mannosylinositol phosphorylceramide B' (C26) -> mannosylinositol phosphorylceramide  (mitochondrion)

1616. isa MIPC (r_1531)
   mannosylinositol phosphorylceramide C (C24) -> 0.964286 mannosylinositol phosphorylceramide  (mitochondrion)

1617. isa MIPC (r_1532)
   mannosylinositol phosphorylceramide C (C26) -> mannosylinositol phosphorylceramide  (mitochondrion)

1618. isa MIPC (r_1533)
   mannosylinositol phosphorylceramide A (C24) -> 0.964286 mannosylinositol phosphorylceramide  (mitochondrion)

1619. isa MIPC (r_1534)
   mannosylinositol phosphorylceramide A (C26) -> mannosylinositol phosphorylceramide  (mitochondrion)

1620. isa MIPC (r_1535)
   mannosylinositol phosphorylceramide B (C24) -> 0.964286 mannosylinositol phosphorylceramide  (mitochondrion)

1621. isa MIPC (r_1536)
   mannosylinositol phosphorylceramide B (C26) -> mannosylinositol phosphorylceramide  (mitochondrion)

1622. isa MIPC (r_1537)
   mannosylinositol phosphorylceramide D (C24) -> 0.964286 mannosylinositol phosphorylceramide  (mitochondrion)

1623. isa MIPC (r_1538)
   mannosylinositol phosphorylceramide D (C26) -> mannosylinositol phosphorylceramide  (mitochondrion)

1624. isa fatty acid for myristate (r_3974)
   myristate -> 0.538462 fatty acid  (cytoplasm)

1625. isa fatty acid for palmitate (r_3975)
   palmitate -> 0.615385 fatty acid  (cytoplasm)

1626. isa fatty acid for palmitoleate (r_3976)
   palmitoleate -> 0.615385 fatty acid  (cytoplasm)

1627. isa fatty acid for stearate (r_3977)
   stearate -> 0.692308 fatty acid  (cytoplasm)

1628. isa fatty acid for oleate (r_3978)
   oleate -> 0.692308 fatty acid  (cytoplasm)

1629. 4-amino-5-hydroxymethyl-2-methylpyrimidine synthetase (r_1603)
   5'-phosphoribosyl-5-aminoimidazole + 2 H+ -> 4-amino-5-hydroxymethyl-2-methylpyrimidine + glycolaldehyde + phosphate  (cytoplasm)

1630. 5'-nucleotidase (AMP) (r_1613)
   AMP + H2O -> adenosine + phosphate  (cytoplasm)

1631. adenosine deaminase (r_0140)
   adenosine + H+ + H2O -> ammonium + inosine  (cytoplasm)
   Genes: AAH1 [YNL141W]

1632. insosine kinase (r_1850)
   ATP + inosine -> ADP + H+ + IMP  (cytoplasm)

1633. 5'-nucleotidase (dCMP) (r_1615)
   dCMP + H2O -> deoxycytidine + phosphate  (cytoplasm)

1634. deoxycytidine deaminase (r_0329)
   deoxycytidine + H+ + H2O -> 2'-deoxyuridine + ammonium  (cytoplasm)
   Genes: CDD1 [YLR245C]

1635. 5'-nucleotidase (XMP) (r_1620)
   H2O + xanthosine-5-phosphate -> phosphate + xanthosine  (cytoplasm)

1636. 5-formyltetrahydrofolate:10-formyltetrahydrofolate isomerase (r_1624)
   5-formyltetrahydrofolic acid + ATP + H2O -> 10-formyl-THF + ADP + H+ + phosphate  (cytoplasm)

1637. L-tyrosine N-formyltransferase (r_0695)
   10-formyl-THF + L-tyrosine -> H+ + N-formyl-L-tyrosine + THF  (cytoplasm)
   Genes: DIT1 [YDR403W]
   Evidence: PMID 8706696

1638. bicarbonate formation (r_1664)
   carbon dioxide + H2O <-> bicarbonate + H+  (mitochondrion)

1639. bicarbonate formation (r_1665)
   carbon dioxide + H2O <-> bicarbonate + H+  (nucleus)

1640. bicarbonate formation (r_1667)
   carbon dioxide + H2O <-> bicarbonate + H+  (cytoplasm)

1641. bicarbonate formation (r_1668)
   carbon dioxide + H2O <-> bicarbonate + H+  (extracellular)

1642. chorismate pyruvate lyase (r_1685)
   chorismate -> 4-hydroxybenzoate + pyruvate  (cytoplasm)

1643. CMP nucleosidase (r_1690)
   CMP + H2O -> cytosine + ribose-5-phosphate  (cytoplasm)

1644. cytosine deaminase (r_0318)
   cytosine + H+ + H2O -> ammonium + uracil  (cytoplasm)
   Genes: FCY1 [YPR062W]

1645. cytidylate kinase (CMP) (r_1703)
   ATP + CMP -> ADP + CDP  (cytoplasm)

1646. cytidylate kinase (dCMP) (r_1704)
   ATP + dCMP <-> ADP + dCDP  (cytoplasm)

1647. ATP deamination (r_1722)
   ATP + H+ + H2O -> ammonium + ITP  (cytoplasm)

1648. nucleoside triphosphatase (r_0807)
   H2O + ITP -> H+ + IDP + phosphate  (cytoplasm)
   Genes: YND1 [YER005W]

1649. dATP deamination (r_1723)
   dATP + H+ + H2O -> ammonium + dITP  (cytoplasm)

1650. ADP deamination (r_1724)
   ADP + H+ + H2O -> ammonium + IDP  (cytoplasm)

1651. dephospho-CoA kinase (r_1736)
   3'-dephospho-CoA + ATP -> ADP + coenzyme A + H+  (cytoplasm)

1652. diamine transaminase (r_1739)
   acetyl-CoA + spermine -> coenzyme A + H+ + N(1)-acetylspermine  (cytoplasm)

1653. poylamine oxidase (r_0936)
   H2O + N(1)-acetylspermine + oxygen -> 3-aminopropanal + hydrogen peroxide + N(1)-acetylspermidine  (cytoplasm)
   Genes: FMS1 [YMR020W]
   Evidence: PMID 12670477

1654. FMN adenylyltransferase (r_1790)
   ATP + FMN + H+ -> diphosphate + FAD  (mitochondrion)

1655. fructose-1-phosphate kinase (r_1797)
   ATP + D-fructose 1-phosphate -> ADP + D-fructose 1,6-bisphosphate + H+  (cytoplasm)

1656. L-1-pyrroline-3-hydroxy-5-carboxylate spontaneous conversion to L-4-hydroxyglutamate semialdehyde (r_1871)
   1-pyrroline-3-hydroxy-5-carboxylic acid + H+ + H2O -> L-4-hydroxyglutamic semialdehyde  (mitochondrion)

1657. nucleoside-triphosphatase (dGTP) (r_1975)
   dGTP + H2O -> dGDP + H+ + phosphate  (cytoplasm)

1658. nucleoside-diphosphatase (dGDP) (r_1974)
   dGDP + H2O -> dGMP + H+ + phosphate  (cytoplasm)

1659. 5'-nucleotidase (dGMP) (r_1616)
   dGMP + H2O -> 2'-deoxyguanosine + phosphate  (cytoplasm)

1660. pyridoxal kinase (r_2025)
   ATP + pyridoxal -> ADP + H+ + pyridoxal 5'-phosphate  (cytoplasm)